WEE1 and TP53 synthetic lethal interaction mechanism (by Figdraw)
Unleashing the Power of Synthetic Lethality: Augmenting Treatment Efficacy through Synergistic Integration with Chemotherapy Drugs. Yajing Du, et al. Pharmaceutics. 2023 Oct;15(10). PMC10610204, F5

WEE1 and TP53 synthetic lethal interaction mechanism (by Figdraw). (A) In cancer cells with TP53 mutation, when SSB occurs, ATR can activate CHK1, and the activated CHK1 can activate WEE1, thereby inhibiting the activity of CDK1 and CDK2, arresting the cell cycle in G1/S and G2/M phases, and obtaining more time for cells to repair DNA damage. (B) After using WEE1 inhibitors in cancer cells with TP53 mutations, the blocking effect disappears, and the cells will die due to the mitotic catastrophe. Yellow lightning indicates cell cycle arrest. The red arrow indicates that this pathway is activated. The grey arrow indicates that the pathway is inactivated.

Automatic matches of the figure's words to Homo sapiens gene names (unchecked): SSB, ATM, ATR, WEE1, CDK2, CDK1
